Pik3ap1: innate immunity interactions
Curated in InnateDB. Organism: Mus musculus.

Pik3ap1 physically interacts with Pik3r1 (physical interaction). coimmunoprecipitation, lymphocyte, spleen, PMID 11163197